Butorphanol
organism not stated, Comparative Toxicogenomics Database, MeSH D002077

Interactions in context:
- Butorphanol binds to and results in increased activity of OPRK1 protein (PMID 11561074)
- Butorphanol metabolite binds to and affects the activity of OPRK1 protein (PMID 8267194)
- Butorphanol binds to and results in increased activity of OPRM1 protein (PMID 11561074)
